diaminopimelate epimerase (Diaminopimelate epimerase, dapF, UniProt P0A6K1)

Organism: Escherichia coli K-12
EC: 5.1.1.7
Copies in the complex: 2

Function:
Involved in diaminopimelate epimerase activity. LL-2,6-diaminoheptanedioate = meso- diaminoheptanedioate.

Reactions catalysed:
L,L-diaminopimelate => meso-diaminopimelate